# Fur - Rhodospirillales

Organism: Rhodospirillales
Source: RegPrecise 3
Regulator type: Transcription factor
Regulation mode: repressor (activator)
Genomes: Gluconacetobacter diazotrophicus PAl 5 (13 genes); Azospirillum sp. B510 (14 genes); Rhodospirillum rubrum ATCC 11170 (46 genes); Magnetospirillum magnetotacticum MS-1 (14 genes); Gluconobacter oxydans 621H (9 genes); Magnetospirillum magneticum AMB-1 (21 genes); Granulibacter bethesdensis CGDNIH1 (14 genes); Rhodospirillum centenum SW (31 genes); Acetobacter pasteurianus IFO 3283-01 (21 genes)
Most common sites: AATTCGAGTCATTAGCAAA, ATTGACAATGAGTGGCAAT, ATTGCGAATCAGTCTCATT, AATGCGAACCAGTCGCGTT, TATGCAAGTAACTTGCATT, ATTGTGAGTAATTCGCATT

Regulated gene orthologs, most conserved first:
- mtr2 (High-affinity Fe2+/Pb2+ permease): 5 of 9 genomes (Gdia_1356, AZL_015570, Magn03010317, amb1681, APA01_25260)
- COG3470 (Uncharacterized protein probably involved in high-affinity Fe2+ transport): 5 of 9 genomes (Gdia_1355, Rru_A2808, Magn03009213, amb4411, APA01_25270)
- bfd (Bacterioferritin-associated ferredoxin): 5 of 9 genomes (AZL_011850, Rru_A2196, Magn03008031, RC1_3427, APA01_04500)
- exbB (biopolymer transport ExbB protein): 5 of 9 genomes (Rru_A2155, GOX0532, GbCGDNIH1_0039, RC1_3833, APA01_22290)
- exbD (biopolymer transport ExbD protein): 5 of 9 genomes (Rru_A2154, GOX0531, GbCGDNIH1_0040, RC1_3834, APA01_22300)
- tonB (Ferric siderophore transport system, periplasmic binding protein TonB): 5 of 9 genomes (Rru_A2153, GOX0530, GbCGDNIH1_0041, RC1_3835, APA01_22310)
- SSF49503 (Cupredoxin): 4 of 9 genomes (Gdia_1357, AZL_015580, Magn03009212, APA01_25250)
- omp2 (TonB-dependent siderophore receptor): 3 of 9 genomes (Gdia_1948, GOX1246, APA01_15440)
- feoA (Ferrous iron transport protein A): 3 of 9 genomes (AZL_b04590, GOX0673, RC1_2449)
- feoB (Ferrous iron transport protein B): 3 of 9 genomes (AZL_b04580, GOX0674, RC1_2448)
- mtr1 (High-affinity Fe2+/Pb2+ permease): 3 of 9 genomes (Rru_A2809, Magn03007972, amb0936)
- fecI3 (DNA-directed RNA polymerase specialized sigma subunit, sigma24 homolog): 3 of 9 genomes (Rru_A2397, RC1_3812, APA01_15880)
- fcuA (TonB-dependent siderophore receptor): 3 of 9 genomes (GOX1417, RC1_3892, APA01_15330)
- fhuA (TonB-dependent siderophore receptor): 3 of 9 genomes (GbCGDNIH1_0172, RC1_3215, APA01_13620)
- omp1 (TonB-dependent siderophore receptor): 2 of 9 genomes (Gdia_2591, APA01_04950)
- COG3182 (PepSY-associated TM helix domain protein): 2 of 9 genomes (Gdia_2589, RC1_3894)
- PF11804 (iron uptake protein): 2 of 9 genomes (Gdia_2588, RC1_0328)
- bfr1 (Bacterioferritin): 2 of 9 genomes (AZL_023850, amb1663)
- bfr2 (Bacterioferritin (cytochrome b1)): 2 of 9 genomes (AZL_023860, amb1664)
- fecR3 (Fe2+-dicitrate sensor, membrane component): 2 of 9 genomes (Rru_A2396, APA01_15870)
- phnP (Hemerythrin): 2 of 9 genomes (Magn03010318, amb1682)
- omp6 (TonB-dependent siderophore receptor): 2 of 9 genomes (GOX0641, GbCGDNIH1_1940)
- omp5 (TonB-dependent siderophore receptor): 2 of 9 genomes (GOX0536, APA01_22280)
- Gdia_0995 (Short-chain dehydrogenase/reductase): 1 of 9 genomes (Gdia_0995)
- omp3 (TonB-dependent siderophore receptor): 1 of 9 genomes (Gdia_2044)
- omp15 (TonB-dependent siderophore receptor): 1 of 9 genomes (AZL_a07740)
- omp8 (TonB-dependent siderophore receptor): 1 of 9 genomes (AZL_d04450)
- AZL_e01190 (Ferrichrome ABC transporter, periplasmic binding protein): 1 of 9 genomes (AZL_e01190)
- AZL_e01180 (Iron complex ABC transport system, permease protein): 1 of 9 genomes (AZL_e01180)
- AZL_e01170 (Iron complex ABC transport system, permease protein): 1 of 9 genomes (AZL_e01170)
- bfr (Bacterioferritin): 1 of 9 genomes (Rru_A2195)
- omp11 (TonB-dependent siderophore receptor): 1 of 9 genomes (Rru_A0845)
- ftpB (Hypothetical protein FtpB in pyochelin gene cluster): 1 of 9 genomes (Rru_A0846)
- mcp2 (Methyl-accepting chemotaxis protein): 1 of 9 genomes (Rru_A1053)
- mcp (Methyl-accepting chemotaxis protein): 1 of 9 genomes (Rru_A2321)
- omp10 (TonB-dependent siderophore receptor): 1 of 9 genomes (Rru_A0880)
- fecI (DNA-directed RNA polymerase specialized sigma subunit, sigma24 homolog): 1 of 9 genomes (Rru_A1438)
- fecR (Fe2+-dicitrate sensor, membrane component): 1 of 9 genomes (Rru_A1439)
- omp18 (TonB-dependent siderophore receptor): 1 of 9 genomes (Rru_A1440)
- fecI2 (DNA-directed RNA polymerase specialized sigma subunit, sigma24 homolog): 1 of 9 genomes (Rru_A2372)
- fecR2 (Fe2+-dicitrate sensor, membrane component): 1 of 9 genomes (Rru_A2373)
- mntX (Predicted manganese transporter): 1 of 9 genomes (Rru_A3164)
- omp13 (TonB-dependent siderophore receptor): 1 of 9 genomes (Rru_A2395)
- mntB (Manganese transport system membrane protein mntB): 1 of 9 genomes (Rru_A2388)
- Rru_A2762 (High-affinity Fe2+/Pb2+ permease): 1 of 9 genomes (Rru_A2762)
- efeU (Ferrous iron transport permease EfeU): 1 of 9 genomes (Rru_A2597)
- efeO (Ferrous iron transport periplasmic protein EfeO, contains peptidase-M75 domain and (frequently) cupredoxin-like domain): 1 of 9 genomes (Rru_A2598)
- efeB (Ferrous iron transport peroxidase EfeB): 1 of 9 genomes (Rru_A2599)
- efeO2 (Ferrous iron transport periplasmic protein EfeO, contains peptidase-M75 domain and (frequently) cupredoxin-like domain): 1 of 9 genomes (Rru_A2600)
- mcp3 (Methyl-accepting chemotaxis protein): 1 of 9 genomes (Magn03010302)
- oprB (Carbohydrate-selective porin OprB): 1 of 9 genomes (amb4412)
- COG0348 (Polyferredoxin): 1 of 9 genomes (amb4413)
- mtrB (Decahaem-associated outer membrane protein): 1 of 9 genomes (amb3018)
- irr2 (Iron-responsive regulator Irr): 1 of 9 genomes (amb1662)
- cysG (Uroporphyrinogen-III methyltransferase (EC 2.1.1.107)): 1 of 9 genomes (GbCGDNIH1_0735)
- fhuF (Ferric reductase (1.6.99.14)): 1 of 9 genomes (GbCGDNIH1_2380)
- iucD (Siderophore biosynthesis protein, monooxygenase): 1 of 9 genomes (GbCGDNIH1_2375)
- omp12 (TonB-dependent siderophore receptor): 1 of 9 genomes (GbCGDNIH1_0619)
- fecR4 (Fe2+-dicitrate sensor, membrane component): 1 of 9 genomes (RC1_3811)
- omp14 (TonB-dependent siderophore receptor): 1 of 9 genomes (RC1_3810)
- piuB (Iron-uptake factor PiuB): 1 of 9 genomes (RC1_3809)
- omp17 (TonB-dependent siderophore receptor): 1 of 9 genomes (RC1_3856)
- hmuS (Hemin transport protein HmuS): 1 of 9 genomes (RC1_3858)
- hmuT (Hemin-binding periplasmic protein HmuT precursor, putative): 1 of 9 genomes (RC1_3859)
- hmuU (Hemin transport system permease protein HmuU, putative): 1 of 9 genomes (RC1_3860)
- hmuV (Hemin transport system ATP-binding protein HmuV, putative): 1 of 9 genomes (RC1_3861)
- fepA (TonB-dependent siderophore receptor): 1 of 9 genomes (RC1_0333)
- omp16 (TonB-dependent siderophore receptor): 1 of 9 genomes (RC1_3980)
- omp9 (TonB-dependent siderophore receptor): 1 of 9 genomes (RC1_0945)
- bphO (Heme oxygenase): 1 of 9 genomes (APA01_14070)
- omp7 (TonB-dependent siderophore receptor): 1 of 9 genomes (APA01_14060)

Biological process: Iron homeostasis
Effector: Iron ion, (Fe2+)
Regulator family: FUR
